AKAP8: pathway-derived functional interactions
Reactome functional interaction network. Organism: Homo sapiens.

AKAP8 is acted on by [activation] NPY4R2.
AKAP8 is functionally linked, without direction, to [same complex, shared input] CDK4, H3-3A, PRKAG1, PRKAR2A, PRKAR2B.
AKAP8 is functionally linked, without direction, to [same complex] MAPK3.